Histone deacetylases (HDACs)
Class: enzyme

Members:
1. histone deacetylase 1: HDAC1 (histone deacetylase 1)
2. histone deacetylase 2: HDAC2 (histone deacetylase 2)
3. histone deacetylase 3: HDAC3 (histone deacetylase 3)
4. histone deacetylase 4: HDAC4 (histone deacetylase 4)
5. histone deacetylase 5: HDAC5 (histone deacetylase 5)
6. histone deacetylase 6: HDAC6 (histone deacetylase 6)
7. histone deacetylase 7: HDAC7 (histone deacetylase 7)
8. histone deacetylase 8: HDAC8 (histone deacetylase 8)
9. histone deacetylase 9: HDAC9 (histone deacetylase 9)
10. histone deacetylase 10: HDAC10 (histone deacetylase 10)
11. histone deacetylase 11: HDAC11 (histone deacetylase 11)
12. sirtuin 1: SIRT1 (sirtuin 1)
13. sirtuin 2: SIRT2 (sirtuin 2)
14. sirtuin 3: SIRT3 (sirtuin 3)
15. sirtuin 4: SIRT4 (sirtuin 4)
16. sirtuin 5: SIRT5 (sirtuin 5)
17. sirtuin 6: SIRT6 (sirtuin 6)
18. sirtuin 7: SIRT7 (sirtuin 7)